A KEGG ortholog group

Diseases
* Lethal congenital contractural syndrome (H00865)
* Nevus comedonicus (H02722)
* Arthrogryposis, Perthes disease, and upward gaze palsy (H03096)

Functional classification
* KEGG Orthology (KO) > Brite Hierarchies > Protein families: metabolism > Protein kinases
* KEGG Orthology (KO) > Brite Hierarchies > Protein families: genetic information processing > Chromosome and associated proteins
* Enzymes > 2. Transferases > 2.7  Transferring phosphorus-containing groups > 2.7.11  Protein-serine/threonine kinases > 2.7.11.38  NEK9 subfamily protein kinase
* Protein kinases > Serine/threonine kinases: Other > NEK family
* Chromosome and associated proteins > Eukaryotic type > Centrosome formation proteins > Spindle formation proteins

Name of this ortholog: serine/threonine-protein kinase Nek9
KEGG ortholog K20878
Symbol: NEK9, NERCC1
EC: 2.7.11.38

Genes in model organisms
* Homo sapiens (human): NEK9
* Mus musculus (house mouse): Nek9
* Rattus norvegicus (rat): Nek9
* Danio rerio (zebrafish): nek9

Cross-references
* TC: 1.I.1.1

References
* Holland PM et al. Purification, cloning, and characterization of Nek8, a novel NIMA-related kinase, and its candidate substrate Bicd2. J Biol Chem 277:16229-40 (2002) doi:10.1074/jbc.M108662200
* Sdelci S et al. Nek9 phosphorylation of NEDD1/GCP-WD contributes to Plk1 control of gamma-tubulin recruitment to the mitotic centrosome. Curr Biol 22:1516-23 (2012) doi:10.1016/j.cub.2012.06.027
